# Cetirizine Drug Metabolism Action Pathway (SMP0142799)

Organism: Homo sapiens
Category: Drug Action

## Compounds and other labels in the diagram
Cetirizine